AMP biosynthesis via de novo pathway in Exiguobacterium sp. (strain ATCC BAA-1283 / AT1b)

Class: Purine metabolism

Sub-pathway: AMP from IMP
Step 1 of 2: Adenylosuccinate synthetase, gene purA (EAT1b_1751), UniProt C4L014, EC 6.3.4.4
  IMP + L-aspartate + GTP = N(6)-(1,2-dicarboxyethyl)-AMP + GDP + phosphate + 2 H(+) [RHEA:15753]
  Cofactors: Mg(2+)
  Location: Cytoplasm
  Function: Plays an important role in the de novo pathway of purine nucleotide biosynthesis. Catalyzes the first committed step in the biosynthesis of AMP from IMP.
  Evidence for the pathway: by sequence model
